Pathway: UDP-N-acetyl-alpha-D-glucosamine biosynthesis
Organism: Pasteurella multocida (strain Pm70)

Class: Nucleotide-sugar biosynthesis

Sub-pathway: N-acetyl-alpha-D-glucosamine 1-phosphate from alpha-D-glucosamine 6-phosphate (route II)
Step 2 of 2: Bifunctional protein GlmU, gene glmU (PM1806), UniProt Q9CK29, EC 2.7.7.23, 2.3.1.157
  alpha-D-glucosamine 1-phosphate + acetyl-CoA = N-acetyl-alpha-D-glucosamine 1-phosphate + CoA + H(+) [RHEA:13725]
  N-acetyl-alpha-D-glucosamine 1-phosphate + UTP + H(+) = UDP-N-acetyl-alpha-D-glucosamine + diphosphate [RHEA:13509]
  Cofactors: Mg(2+)
  Location: Cytoplasm
  Function: Catalyzes the last two sequential reactions in the de novo biosynthetic pathway for UDP-N-acetylglucosamine (UDP-GlcNAc). The C-terminal domain catalyzes the transfer of acetyl group from acetyl coenzyme A to glucosamine-1-phosphate (GlcN-1-P) to produce N-acetylglucosamine-1-phosphate (GlcNAc-1-P), which is converted into UDP-GlcNAc by the transfer of uridine 5-monophosphate (from uridine 5-triphosphate), a reaction catalyzed by the N-terminal domain.
  Evidence for the pathway: by sequence model

Sub-pathway: UDP-N-acetyl-alpha-D-glucosamine from N-acetyl-alpha-D-glucosamine 1-phosphate
Step 1 of 1: Bifunctional protein GlmU, gene glmU (PM1806), UniProt Q9CK29, EC 2.7.7.23, 2.3.1.157
  alpha-D-glucosamine 1-phosphate + acetyl-CoA = N-acetyl-alpha-D-glucosamine 1-phosphate + CoA + H(+) [RHEA:13725]
  N-acetyl-alpha-D-glucosamine 1-phosphate + UTP + H(+) = UDP-N-acetyl-alpha-D-glucosamine + diphosphate [RHEA:13509]
  Cofactors: Mg(2+)
  Location: Cytoplasm
  Evidence for the pathway: by sequence model
